Pathway figure: Pathological pain and the neuroimmune interface
Paper: Pathological pain and the neuroimmune interface. Peter M. Grace, et al. Nat Rev Immunol. ;14(4):217-231. PMC5525062, F2
Possible Homo sapiens genes, matched automatically to the figure's text: CCR2, IL1B, CCR7, CR1, TNF, BDNF, ICAM1, TLR2, TLR4, MYD88, MMP9, IL1R1, NLRP3, GRK2, HMGB1, LYN, CXCR3, NRG1, CCL2, CCL21, MMP2
Possible Mus musculus genes, matched automatically to the figure's text: Ccr2, Ccr7, cx, Tnf, Bdnf, Icam1, Tcl1, Tlr2, Tlr4, Myd88, Mmp9, Nlrp3, Grk2, Hmgb1, Lyn, Cxcr3, Nrg1, Ccl2, Mmp2

Caption: Damage to or high-threshold activation of first-order neurons by noxious stimuli induces the release of ATP, CC-chemokine ligand 2 (CCL2), CCL21 and neuregulin 1 (NRG1), as well as endogenous danger signals to initiate central immune signalling in the dorsal horn of the spinal cord. CCL2 is released and rapidly upregulated by neurons following depolarization, and signals via its cognate receptor CC-chemokine receptor 2 (CCR2) on microglia. CX3C-chemokine ligand 1 (CX3CL1) is liberated from the neuronal membrane by matrix metalloproteinase 9 (MMP9) and MMP2 and by microglial cell-derived cathepsin S (CatS) and signals via CX3C-chemokine receptor 1 (CX3CR1), which is expressed by microglia. CCR2 and CX3CR1 signalling also induces the expression of integrins (such as intercellular adhesion molecule 1 (ICAM1) and platelet endothelial cell adhesion molecule (PECAM1)) by endothelial cells, allowing the transendothelial migration of T cells. Neuronal cell release of CCL21 stimulates local microglia via CCR7, and infiltrating T cells are activated via CXCR3. ATP induces microgliosis via the purinergic receptors P2X3R, P2X7R, P2Y12R and P2Y13R. Microglia express Toll-like receptor 2 (TLR2) and TLR4 leading to activation of the MYD88 pathway after detection of endogenous danger signals, such as heat shock protein 60 (HSP60), HSP90, high mobility group box 1 (HMGB1) and fibronectin. Following the detection of such signals, many intracellular pathways are recruited including SRC family kinases (SRC, LYN and FYN), MAPKs (extracellular signal-regulated kinase (ERK), p38 and JUN N-terminal kinase (JNK)) and the inflammasome. This leads to phenotypic changes, increased cell motility and proliferation, altered receptor expression, the activation of transcription factors, such as nuclear factor-κB (NF-κB), and the production of inflammatory mediators (such as interleukin-1β, (IL-1β), IL-18, tumour necrosis factor (TNF) and brain-derived neurotrophic factor (BDNF)). Interleukin-1 receptor (IL-1R1) signalling reduces microglial cell expression of G protein-coupled receptor kinase 2 (GRK2), which is a negative regulator of G protein-coupled receptors (GPCRs), including chemokine receptors. This leads to sustained GPCR signalling, and the exaggerated and prolonged production of pro-inflammatory mediators. The release of soluble mediators also provides a feedback mechanism by which further immune cells are activated.
